PPAR signaling pathway
Anti-Obese Effect of Glucosamine and Chitosan Oligosaccharide in High-Fat Diet-Induced Obese Rats. Lanlan Huang, et al. Mar Drugs. 2015 May;13(5):2732-2756. PMC4446603, F10

PPAR signaling pathway. (A) HF vs. NF PPAR Signaling Pathway; (B) COS1 vs. NF PPAR Signaling Pathway. ↑ Gene was up-regulated; ↓ Gene was down-regulated.

Candidate Homo sapiens genes, from OCR of the figure and alias matching: RXRB, LPL, RXRG, ACAA1, SLC27A1, RXRA, NR1H3, DBI
